A KEGG ortholog group

[Functional classification]
- KEGG Orthology (KO) > Brite Hierarchies > Protein families: genetic information processing > Ubiquitin system
- Ubiquitin system > Ubiquitin ligases (E3) > HECT type E3 > HECT type E3 associated proteins

This ortholog is NEDD4 family-interacting protein.
KEGG ortholog K25839
Symbol: NDFIP

[Genes in model organisms]
- Homo sapiens (human): NDFIP2, NDFIP1
- Mus musculus (house mouse): Ndfip1, Ndfip2
- Drosophila melanogaster (fruit fly): Ndfip
- Rattus norvegicus (rat): Ndfip1, Ndfip2
- Danio rerio (zebrafish): ndfip1, ndfip2, ndfip1l

[Cross-references]
- GO: 0050699

[References]
- Mund T and Pelham HR. Control of the activity of WW-HECT domain E3 ubiquitin ligases by NDFIP proteins. EMBO Rep 10:501-7 (2009) doi:10.1038/embor.2009.30
- Cristillo AD et al. Cloning and characterization of N4WBP5A, an inducible, cyclosporine-sensitive, Nedd4-binding protein in human T lymphocytes. J Biol Chem 278:34587-97 (2003) doi:10.1074/jbc.M304723200
